Quercetin inhibits gastric cancer metastasis
Quercetin Has Antimetastatic Effects on Gastric Cancer Cells via the Interruption of uPA/uPAR Function by Modulating NF-κb, PKC-δ, ERK1/2, and AMPKα. Hai Li, et al. Integr Cancer Ther. 2018 Jun;17(2):511-523. PMC6041899, Figure 7

Possible mechanisms by which Qu inhibits GC metastasis. Qu suppresses uPA/uPAR function probably via inhibition of NF-κb, PKC-δ, and ERK1/2, as well as AMPKα activation. The uPA/uPAR system is involved in multiple processes essential for GC metastasis, including ECM degradation cell motility, cytomorphologic changes, and angiogenesis, by regulating MMPs, the Pak1/Limk1/cofilin signaling pathway, and FAK, TGF-β, and VEGF. Thus, Qu suppresses uPA/uPAR function, resulting in GC metastasis inhibition. Qu, quercetin; uPA, urokinase plasminogen activator; uPAR, uPA receptor; MMP, matrix metalloproteinase; Pak1, p21-activated kinases-1; FAK, focal adhesion kinase; VEGF, vascular endothelial growth factor; TGF-β, transforming growth factor-β; NF-κb, nuclear factor-κb; PKC, protein kinase C; ERK1/2, extracellular signal-regulated kinase 1/2; AMPKα, adenosine monophosphate activated protein kinase α.

Automatic matches of the figure's words to Homo sapiens gene names (unchecked): MMP9, PAK1, MMP2, LIMK1
